KIF15: innate immunity interactions
Curated in InnateDB. Organism: Homo sapiens.

KIF15 interacts with EGR1 (physical association; KIF15 dna). chromatin immunoprecipitation assay, monocyte, peripheral blood, PMID 19374776